Enzyme: UDP-N-acetylgalactosamine-4-sulfate sulfotransferase
EC 2.8.2.7
Class: Transferases > Transferring sulfur-containing groups > Sulfotransferases
Systematic name: 3'-phosphoadenylyl-sulfate:UDP-N-acetyl-D-galactosamine-4-sulfate 6-sulfonotransferase
Also called: uridine diphosphoacetylgalactosamine 4-sulfate sulfotransferase; uridine diphospho-N-acetylgalactosamine 4-sulfate sulfotransferase; 3'-phosphoadenylyl-sulfate:UDP-N-acetyl-D-galactosamine-4-sulfate 6-sulfotransferase

[Reaction]
* 3'-phosphoadenylyl sulfate + UDP-N-acetyl-D-galactosamine 4-sulfate = adenosine 3',5'-bisphosphate + UDP-N-acetyl-D-galactosamine 4,6-bissulfate

[Reactions in KEGG]
* 3'-Phosphoadenylyl sulfate + UDP-N-acetyl-D-galactosamine 4-sulfate <=> Adenosine 3',5'-bisphosphate + UDP-N-acetyl-D-galactosamine 4,6-bissulfate (R04476)

[Substrates]
* 3'-phosphoadenylyl sulfate; UDP-N-acetyl-D-galactosamine 4-sulfate

[Products]
* adenosine 3',5'-bisphosphate; UDP-N-acetyl-D-galactosamine 4,6-bissulfate

[History]
* EC 2.8.2.7 created 1972

[References]
* Harada T et al. Enzymatic transfer of sulfate from 3'-phosphoadenosine 5'-phosphosulfate to uridine diphosphate N-acetylgalactosamine 4-sulfate. J Biol Chem 242:2288-90 (1967) PMID:6022874
